Pathway figure: MiRNAs in Wnt/Beta-catenin Signaling Pathway: In the left panel, Wnt ligands interact with their receptors, inhibiting Beta-catenin phosphorylation via GSK-3B
Paper: Regulatory roles of microRNAs in signaling pathways and their biomarker potential in prostate cancer. Hossein Kalarestaghi, et al. Cancer Cell Int. 2026;26(NA). PMC13059467, F5
Text mining of the figure suggests these Homo sapiens genes: LRP6, LRP5, APC, CTNNB1

Caption: Regulation of MiRNAs in Wnt/β-catenin Signaling Pathway: In the left panel, Wnt ligands interact with their receptors, inhibiting β-catenin phosphorylation via GSK-3β. The TCF/LEF complex then enhances transcription of key genes, including Snail and Twist, promoting EMT. In the right panel, absence of Wnt ligands allows GSK-3β to phosphorylate β-catenin within a destruction complex containing CKIα and Axin, leading to β-catenin degradation through the ubiquitin–proteasome pathway
